Beta2 integrin cell surface interactions
Source: NCI Pathway Interaction Database, through Pathway Commons. Organism: Homo sapiens.
Pathway Commons derived these pairs by rule from the database's reactions. Any PMIDs belong to those reactions, and may not test the pair.

Binary relations derived from the pathway's reactions:
heparin affects ITGAX [PMID 8993250]; ITGB2.
Found in complexes with one another: FGA, FGB, FGG, ITGAM, ITGB2, PLAU, PLAUR [PMID 1689240, 3920216, 8871662, 10092105, 10722842, 12297042 and 10 more].
Found in complexes with one another: F11R, ITGAL, ITGB2 [PMID 12297042, 14681455, 19693543].
Found in complexes with one another: C3, ITGAX, ITGB2 [PMID 12297042, 14681455, 19693543].
Found in complexes with one another: ICAM1, ITGAL, ITGB2.
Found in complexes with one another: ICAM2, ITGAL, ITGB2.
Found in complexes with one another: ICAM4, ITGAL, ITGB2.
Found in complexes with one another: CCN1, ITGAM, ITGB2.
Found in complexes with one another: CD40LG, ITGAM, ITGB2.
Found in complexes with one another: F10, ITGAM, ITGB2.
Found in complexes with one another: FCGR2A, ITGAM, ITGB2.
Found in complexes with one another: GP1BA, ITGAM, ITGB2.
Found in complexes with one another: ICAM3, ITGAL, ITGB2.
Found in complexes with one another: ITGAD, ITGB2, VCAM1 [PMID 12297042, 14681455, 19693543].
Found in complexes with one another: ITGAM, ITGB2, JAM3.
Found in complexes with one another: ITGAM, ITGB2, KNG1.
Found in complexes with one another: ITGAM, ITGB2, PLAT.
Found in complexes with one another: ITGAM, ITGB2, PROC.
Found in complexes with one another: ITGAM, ITGB2, SPON2.
Found in complexes with one another: ITGAM, ITGB2, TGFBI.
Found in complexes with one another: ITGAM, ITGB2, THY1.
Found in complexes with one another: C3, ITGAM.
Found in complexes with one another: ICAM1, ITGAM.
Found in complexes with one another: ICAM2, ITGAM.
Found in complexes with one another: ICAM4, ITGAM.
Found in complexes with one another: FGA, FGB, FGG, ITGAX.
Found in complexes with one another: ICAM1, ITGAX.

Genes (29): C3, CCN1, CD40LG, F10, F11R, FCGR2A, FGA, FGB, FGG, GP1BA, ICAM1, ICAM2, ICAM3, ICAM4, ITGAD, ITGAL, ITGAM, ITGAX, ITGB2, JAM3, KNG1, PLAT, PLAU, PLAUR, PROC, SPON2, TGFBI, THY1, VCAM1
Small molecules (1): heparin